Automatic matches of the figure's words to Drosophila melanogaster gene names (unchecked): myo, daw, mav, scw, sax, babo, Mad, Smox

Caption: Proposed model for transcriptional regulation of TGF-β signaling pathway in D. melanogaster following infection with H. gerrardi parasitic nematodes. Upon infection with H. gerrardi infective juveniles, Mad up-regulation in D. melanogaster larvae can be achieved via both BMP and activin branches of the TGF-β signaling pathway. Type I receptors, Sax, and Babo, are up-regulated in response to nematode infection and can lead to up-regulation of Mad. Activation of type I receptor Sax is achieved via binding of the extracellular ligand Scw.
Paper: Transcriptional up-regulation of the TGF-β intracellular signaling transducer Mad of Drosophila larvae in response to parasitic nematode infection. Jelena Patrnogic, et al. Innate Immun. 2018 Aug;24(6):349-356. PMC6830907, F4
Pathway figure: TGFB signaling pathway
